Pathway: trehalose degradation
Organism: Escherichia coli (strain 55989 / EAEC)

Class: Glycan degradation

Sub-pathway: D-glucose from alpha,alpha-trehalose
Step 1 of 1: Cytoplasmic trehalase, gene treF (EC55989_3964), UniProt B7L603, EC 3.2.1.28
  alpha,alpha-trehalose + H2O = alpha-D-glucose + beta-D-glucose [RHEA:32675]
  Location: Cytoplasm
  Function: Hydrolyzes trehalose to glucose. Could be involved, in cells returning to low osmolarity conditions, in the utilization of the accumulated cytoplasmic trehalose, which was synthesized in response to high osmolarity.
  Evidence for the pathway: by sequence model
